MNXR133486: aldose reductase

Reaction: H(+) + L-lyxose + NADPH = NADP(+) + L-arabinitol
Mass and charge balanced.
Compounds:
- H(+) (MNXM1; mnx:PROTON), H, charge 1, SMILES [H+]
- L-lyxose (MNXM6309; chebi:28480), C5H10O5, charge 0, SMILES O=C[C@H](O)[C@H](O)[C@@H](O)CO
- NADPH (MNXM738702; chebi:57783), C21H26N7O17P3, charge -4, SMILES NC(=O)C1=CN([C@@H]2O[C@H](COP(=O)([O-])OP(=O)([O-])OC[C@H]3O[C@@H](N4C=NC5=C4N=CN=C5N)[C@H](OP(=O)([O-])[O-])[C@@H]3O)[C@@H](O)[C@H]2O)C=CC1
- NADP(+) (MNXM5; chebi:58349), C21H25N7O17P3, charge -3, SMILES NC(=O)C1=CC=C[N+]([C@@H]2O[C@H](COP(=O)([O-])OP(=O)([O-])OC[C@H]3O[C@@H](N4C=NC5=C4N=CN=C5N)[C@H](OP(=O)([O-])[O-])[C@@H]3O)[C@@H](O)[C@H]2O)=C1
- L-arabinitol (MNXM740330; chebi:18403), C5H12O5, charge 0, SMILES OC[C@H](O)C(O)[C@@H](O)CO
EC numbers: 1.1.1.21 (aldose reductase)

The same reaction in each source database:
- SABIO-RK 7803: H+ + NADPH + L-Lyxose = NADP+ + L-Arabitol
